Possible Homo sapiens genes, matched automatically to the figure's text: EZH2, KDM6A, KDM6B, IDH1, HK2

Caption: Schematic model of integrated metabolic and epigenetic pathways in H3K27M cells. HK2, IDH1 and GDH, enzymes that generate α-KG, were elevated in H3K27M tumors. H3K27M tumor cells use α-KG to maintain low global H3K27me3 levels. Inhibition of HK2, IDH1 and GDH increased global H3K27me3, altered chromatin accessibility and suppressed H3K27M cell proliferation in vitro and in vivo and are potential therapeutic targets (stop signs). Mutually exclusive mIDH1 use α-KG to generate D-2HG. D-2HG treatment or expression on mIDH1 in H3K27M cells was toxic and increased H3K27me3.
Paper: Integrated metabolic and epigenomic reprograming by H3K27M mutations in diffuse intrinsic pontine gliomas. Chan Chung, et al. Cancer Cell. ;38(3):334-349.e9. PMC7494613, F8
Pathway figure: H3K27M mutations are dependent on a critical metabolic pathway also used by mIDH1 to regulate global H3K27me3 levels
